Text mining of the figure suggests these Homo sapiens genes: GALK1, LGALS1, BGN, GPI, PGPEP1, UBR5, EIF2B5, RTRAF, PFKM, FBP1, FOLR1, FOLR2, FUBP1, RAB14, RASA1, RGS6, FXN, SDHB, PAEP, PREP, PTPN22, F11, PTCRA, FUT3, PLA2G15, ACSS2, ACCS, HAS1

Caption: Central metabolic pathway requirement for UTIs. Protein designations are provided only for mutants that were tested in a mouse UTI coinfection model. See and for more-detailed information. The thick arrows indicate reactions required for a mouse UTI, and the dashed arrows indicate reactions that are not required. Double-headed arrows represent reversible reactions. The pentose cycle is simplified to show a linear sequence, when it is actually a sequence of eight reactions that interconnect with glycolysis. Metabolite abbreviations: DHAP, dihydroxyacetone phosphate; Fru-6-P, fructose-6-phosphate; FBP, fructose-1,6-bisphosphate; Gal-1-P, galactose-1-phosphate; GAP, glyceraldehyde-3-phosphate; Glu-1-P, glucose-1-phosphate; Glu-6-P, glucose-6-phosphate; KDGP, 2-keto-3-deoxygluconate-6-phosphate; OAA, oxaloacetate; PEP, phosphoenolpyruvate; Rib-5-P, ribose-5-phosphate. Enzyme abbreviations: AckA, acetate kinase; Acs, acetyl coenzyme A synthetase; Edd, phosphogluconate dehydratase; FrdA, fumarate reductase; FumC, fumarase C; GalK, galactokinase; Gnd, 6-phosphogluconate dehydrogenase; LacZ, β-galactosidase; PckA, phosphoenolpyruvate carboxykinase; PfkA, phosphofructokinase I (the major isozyme); Pgi, glucose-6-phosphate isomerase; Pta, phosphotransacetylase; PykA, pyruvate kinase (isozyme II); SdaA, l-serine deaminase isozyme I; SdaB, l-serine deaminase, isozyme II; SdhB, succinate dehydrogenase subunit; TalA, transaldolase isozyme A; TalB, transaldolase isozyme B; TpiA, triose-phosphate isomerase.
Paper: Rapid Growth and Metabolism of Uropathogenic Escherichia coli in Relation to Urine Composition. Larry Reitzer, et al. Clin Microbiol Rev. 2020 Jan;33(1):e00101-19. PMC6927312, F2
Pathway figure: Central metabolic pathway requirement for UTIs
